Curated chemical-gene interactions, Comparative Toxicogenomics Database
Organism: Homo sapiens

The compound results in increased expression of protein:
- IL4 (PMID 12112628)

Interactions in context:
- the compound inhibits the reaction [Metribolone results in increased activity of AR protein] (PMID 18324785)

Compound: Cyclopentanes (MeSH D003517)
